Organism: Homo sapiens

Regulation collected from pathway and interaction resources:
- FOXP3 (Forkhead box protein P3) regulates transcription of [this gene product] [HTRIdb; PMID 20554955]
- Binding partners, no direction known: FBXO34 [HuRI, IntAct; PMID 32296183]; HOXA1 [HuRI, IntAct; PMID 25416956, 32296183]; IQUB [HuRI, IntAct; PMID 25416956, 32296183]; KRTAP11-1 [HuRI, IntAct; PMID 32296183]; OTX1 [HuRI, IntAct; PMID 25416956, 32296183]; PIH1D2 [HuRI, IntAct; PMID 25416956, 32296183]

Intercellular roles and location: intracellular

Target: KRTAP12-4
Identifier: P60329
Protein name: Keratin-associated protein 12-4